Organism: Homo sapiens
Source: TRRUST v2
Content: regulatory links found by sentence-based text mining and checked by hand

Targets, direction not stated (15):
- HLA-DMA (major histocompatibility complex, class II, DM alpha): PMID 11258423
- HLA-DMB (major histocompatibility complex, class II, DM beta): PMID 11258423
- HLA-DOA (major histocompatibility complex, class II, DO alpha): PMID 11258423
- HLA-DOB (major histocompatibility complex, class II, DO beta): PMID 11258423, 12938212
- HLA-DPA1 (major histocompatibility complex, class II, DP alpha 1): PMID 11258423
- HLA-DPB1 (major histocompatibility complex, class II, DP beta 1): PMID 11258423
- HLA-DQA1 (major histocompatibility complex, class II, DQ alpha 1): PMID 11258423
- HLA-DQA2 (major histocompatibility complex, class II, DQ alpha 2): PMID 11258423
- HLA-DQB1 (major histocompatibility complex, class II, DQ beta 1): PMID 11258423
- HLA-DQB2 (major histocompatibility complex, class II, DQ beta 2): PMID 11258423
- HLA-DRA (major histocompatibility complex, class II, DR alpha): PMID 11258423
- HLA-DRB1 (major histocompatibility complex, class II, DR beta 1): PMID 11258423
- HLA-DRB3 (major histocompatibility complex, class II, DR beta 3): PMID 11258423
- HLA-DRB4 (major histocompatibility complex, class II, DR beta 4): PMID 11258423
- HLA-DRB5 (major histocompatibility complex, class II, DR beta 5): PMID 11258423

Transcription factor: RFXANK (regulatory factor X associated ankyrin containing protein)
